tetrahydromonapterin biosynthesis

Organisms with evidence: Drosophila melanogaster, Homo sapiens, Escherichia coli str. K-12 substr. MG1655, Bacillus subtilis subsp. subtilis str. 168, Solanum lycopersicum, Arabidopsis thaliana
Source: MetaCyc

Identifier: PWY0-1433
Pathway class: Tetrahydropterin Biosynthesis
Expected taxonomic range: Bacteria

Reaction steps:
1. GTP + H2O => H+ + formate + 7,8-dihydroneopterin 3'-triphosphate (EC 3.5.4.16; GTP-CYCLOHYDRO-I-RXN)
   enzyme: GTP cyclohydrolase [Drosophila melanogaster], encoded by pu (CG9441); inhibited by Ca2+, Mn2+, Mg2+
   enzyme: GTP cyclohydrolase, gene not recorded (protein GTP cyclohydrolase I subunit)
   enzyme: GTP cyclohydrolase [Homo sapiens], encoded by GCH1 (P30793)
   enzyme: GTP cyclohydrolase, gene not recorded (protein GTP cyclohydrolase I subunit); inhibited by GTP (allosteric)
   enzyme: GTP cyclohydrolase I [Escherichia coli], encoded by folE (b2153); cofactors: Zn2+; activated by K+; inhibited by a tetrahydrobiopterin (allosteric), guanosine tetraphosphate (competitive), ADP (competitive), dTTP (competitive), UTP (competitive), phosphate (uncompetitive), dGTP (competitive), GDP (competitive), ATP (competitive); located in cytosol
   enzyme: GTP cyclohydrolase [Bacillus subtilis], encoded by folEA (BSU22780); located in cytosol
   enzyme: GTP cyclohydrolase I [Solanum lycopersicum], encoded by AY069920
   enzyme: GTP cyclohydrolase I [Arabidopsis thaliana], encoded by AF489530
2. 7,8-dihydroneopterin 3'-triphosphate <=> 7,8-dihydromonapterin triphosphate (EC 5.1.99.7; H2NTPEPIM-RXN)
   enzyme: dihydroneopterin triphosphate 2'-epimerase [Escherichia coli], encoded by folX (b2303); cofactors: Mg2+; located in cytosol
3. 7,8-dihydromonapterin triphosphate + 3 H2O => 2 H+ + D-threo-7,8-dihydroneopterin + 3 phosphate (RXN0-6368)
   no enzyme is linked to this step in the database
4. H+ + D-threo-7,8-dihydroneopterin + NADPH => 5,6,7,8-tetrahydromonapterin + NADP+ (EC 1.5.1.50; RXN0-6367)
   enzyme: dihydromonapterin reductase [Escherichia coli], encoded by folM (b1606); located in cytosol

Genes (8): pu, GCH1, folE, folEA, AY069920, AF489530, folX, folM
